Koduru2022 - Lactobacillus salivarius ATCC 11741 (BioModels MODEL2210190008): Pentose phosphate pathway
Organism: Ligilactobacillus salivarius DSM 20555 = ATCC 11741
13 reactions and 16 genes.

1. Deoxyribokinase (DRBK), EC 2.7.1.15
   ATP + Deoxyribose → 2-Deoxy-D-ribose 5-phosphate + ADP + H+  (cytoplasm)
   Genes: COBRAProtein164

2. gluconokinase (GNK), EC 2.7.1.12
   ATP + D-Gluconate → 6-Phospho-D-gluconate + ADP + H+  (cytoplasm)
   Genes: COBRAProtein261 or COBRAProtein255

3. phosphogluconate dehydrogenase (GNDx)
   6-Phospho-D-gluconate + NAD+ → CO2 + NADH + D-Ribulose 5-phosphate  (cytoplasm)
   Genes: COBRAProtein357

4. ribose-5-phosphate isomerase (RPI), EC 5.3.1.6
   alpha-D-Ribose 5-phosphate ⇌ D-Ribulose 5-phosphate  (cytoplasm)
   Genes: COBRAProtein435 or COBRAProtein434

5. ribokinase (RBK), EC 2.7.1.15
   ATP + D-Ribose → ADP + H+ + alpha-D-Ribose 5-phosphate  (cytoplasm)
   Genes: COBRAProtein164

6. phosphoribosylpyrophosphate synthetase (PRPPS), EC 2.7.6.1
   ATP + alpha-D-Ribose 5-phosphate ⇌ AMP + H+ + 5-Phospho-alpha-D-ribose 1-diphosphate  (cytoplasm)
   Genes: COBRAProtein402 or COBRAProtein403

7. transketolase (TKT1), EC 2.2.1.1
   alpha-D-Ribose 5-phosphate + D-Xylulose 5-phosphate ⇌ Glyceraldehyde 3-phosphate + Sedoheptulose 7-phosphate  (cytoplasm)
   Genes: COBRAProtein458

8. transaldolase (TAL), EC 2.2.1.2
   Glyceraldehyde 3-phosphate + Sedoheptulose 7-phosphate ⇌ D-Erythrose 4-phosphate + D-Fructose 6-phosphate  (cytoplasm)
   Genes: COBRAProtein452 or COBRAProtein451

9. transketolase (TKT2), EC 2.2.1.1
   D-Erythrose 4-phosphate + D-Xylulose 5-phosphate ⇌ D-Fructose 6-phosphate + Glyceraldehyde 3-phosphate  (cytoplasm)
   Genes: COBRAProtein458

10. Sedoheptulose 1 7 bisphosphate D glyceraldehyde 3 phosphate lyase (FBA3), EC 4.1.2.13
   Sedoheptulose 1,7-bisphosphate ⇌ Dihydroxyacetone phosphate + D-Erythrose 4-phosphate  (cytoplasm)
   Genes: COBRAProtein177

11. ATP Sedoheptulose 7 phosphate 1 phosphotransferase (S7PPT), EC 2.7.1.11
   Diphosphate + Sedoheptulose 7-phosphate ⇌ H+ + Phosphate + Sedoheptulose 1,7-bisphosphate  (cytoplasm)
   Genes: COBRAProtein351

12. ATP 2 dehydro 3 deoxy D gluconate 6 phosphotransferase (DDGLK), EC 2.7.1.45
   2-Dehydro-3-deoxy-D-gluconate + ATP → 2-Dehydro-3-deoxy-D-gluconate 6-phosphate + ADP + H+  (cytoplasm)
   Genes: COBRAProtein273

13. L ribulose 5 phosphate 3 epimerase (X5PL3E), EC 5.1.3.22
   L-Xylulose 5-phosphate ⇌ L-Ribulose 5-phosphate  (cytoplasm)
   Genes: COBRAProtein202 or COBRAProtein512